3-S-methylthiopropionyl-CoA (cpd23929) in ModelSEED biochemistry

formula C25H38N7O17P3S2, charge -4, mass 869.0; SMILES CSCCC(=O)SCCNC(=O)CCNC(=O)[C@H](O)C(C)(C)COP(=O)([O-])OP(=O)([O-])OC[C@H]1O[C@@H](n2cnc3c(N)ncnc32)[C@H](O)[C@@H]1OP(=O)([O-])[O-]; InChIKey SIEFLYWJLBNLAM-CITAKDKDSA-J

Synonyms: 3-(methylsulfanyl)propanoyl-CoA; 3-(methylthio)propionyl-CoA; 3-methylmercaptopropanoyl-CoA; 3-methylmercaptopropionyl-CoA; MMPA-CoA

MetaCyc CPD-13546; ChEBI 82815

Formed in:
- ATP + CoA + 3-Methylthiopropionate <=> PPi + AMP + 3-S-methylthiopropionyl-CoA (rxn23009, EC 6.2.1.-, 6.2.1.44)
- FADH2 + methylthioacryloyl-CoA => FAD + 3-S-methylthiopropionyl-CoA (rxn23010, EC 1.3.8.-)
Consumed in:
- 3-S-methylthiopropionyl-CoA + ETF-Oxidized <=> methylthioacryloyl-CoA + ETF-Reduced (rxn47075)
- H+ + 3-S-methylthiopropionyl-CoA + oxidized [electron-transfer flavoprotein] <=> Reduced electron-transferring flavoprotein + methylthioacryloyl-CoA (rxn53337)
- n-Butanol + 3-S-methylthiopropionyl-CoA <=> CoA + butyl 3-(methylsulfanyl)propanoate (rxn55733)